EC 1.2.1.33: (R)-dehydropantoate dehydrogenase

Reaction catalysed:
- (R)-4-dehydropantoate + NAD(+) + H2O = (R)-3,3-dimethylmalate + NADH + 2 H(+)
Other names: D-aldopantoate dehydrogenase
Class: Oxidoreductases (EC 1.-.-.-) > Acting on the aldehyde or oxo group of donors (EC 1.2.-.-) > With NAD(+) or NADP(+) as acceptor (EC 1.2.1.-)
Rhea reactions: (R)-4-dehydropantoate + NAD(+) + H2O = (R)-3,3-dimethylmalate + NADH + 2 H(+) (RHEA:19349)
